tRNAmet cytidine acetate ligase
EC 6.3.1.22
Class: Ligases > Forming carbon-nitrogen bonds > Acid-D-ammonia (or amine) ligases (amide synthases)
Systematic name: elongator tRNAmet cytidine:acetate ligase (AMP-forming)
Also called: tmcAL (gene name)

Reaction:
* ATP + [elongator tRNAMet]-cytidine34 + acetate = AMP + diphosphate + [elongator tRNAMet]-N4-acetylcytidine34 (overall reaction)
* (1a) ATP + acetate = acetyladenylate + diphosphate
* (1b) acetyladenylate + [elongator tRNAMet]-cytidine34 = AMP + [elongator tRNAMet]-N4-acetylcytidine34

Substrates:
* ATP; [elongator tRNAMet]-cytidine34; acetate; acetyladenylate

Products:
* AMP; diphosphate; [elongator tRNAMet]-N4-acetylcytidine34; acetyladenylate

Comment:
* The enzyme, charactrized from the bacterium Bacillus subtilis, catalyses a similar tRNA modification to that performed by EC 2.3.1.193, tRNAMet cytidine acetyltransferase. However, unlike that enzyme, which uses acetyl-CoA as the acetyl donor, this enzyme activates an acetate ion to form acetyladenylate and then catalyses the acetylation through a mechanism similar to tRNA aminoacylation.

Orthologs:
* tRNAmet cytidine acetate ligase (tmcAL, K27343)

History:
* EC 6.3.1.22 created 2024

References:
* Taniguchi T et al. Acetate-dependent tRNA acetylation required for decoding fidelity in protein synthesis. Nat Chem Biol 14:1010-1020 (2018) PMID:30150682
